Cartilage Diseases
Organism: Homo sapiens
Source: DisGeNet, disease

Members (6):
- COL11A2, COL2A1, EDN1, FGF14, GATA2, NPPC